pyrophen, campyrone B biosynthetic gene cluster from Aspergillus niger ATCC 1015 (MIBiG BGC0002171)

Organism: Aspergillus niger ATCC 1015 (NCBI taxon 380704)
Biosynthetic class: NRPS, Type I; PKS
Locus: ACJE01000002.1, positions 1176150-1183500
Annotation: completeness unknown, quality questionable.

Compounds
- pyrophen: SMILES CC(=O)N[C@@H](CC1=CC=CC=C1)C2=CC(=CC(=O)O2)OC; bioactivity: antibacterial at 63.0 µg/mL, antifungal at 35.0 mg/mL, cytotoxic at 400.0 ng/mL; database ids npatlas:NPA006435, pubchem:131349
- campyrone B: SMILES CC(C)C[C@@H](C1=CC(=CC(=O)O1)OC)NC(=O)C; database ids pubchem:72197063, npatlas:NPA015792

Assembly line
Module Unk01 on ASPNIDRAFT_41846 (NRPS type1): adenylation selecting phenylalanine, D-phenylalanine, 2-chlorophenylalanine, 3-chlorophenylalanine, 4-chlorophenylalanine, 4-bromophenylalanine, 4-fluorophenylalanine, 4-methylphenylalanine, alpha-methylphenylalanine [Structure-based inference; ATP-PPi exchange assay]

Genes, in cluster order
- ASPNIDRAFT_41845 (EHA27897.1): hypothetical protein
- ASPNIDRAFT_41846 (EHA27898.1): hypothetical protein. predicted role: biosynthetic; domain order AMP-binding - PCP - PKS_KS(Modular-KS) - PKS_AT - ACP

References: PMID 32159958, doi:10.1021/acs.jnatprod.9b00989, doi:10.1080/14786419.2018.1544982, doi:10.7314/apjcp.2016.17.2.615